Relations of Homo sapiens KDM3B in Comparative Toxicogenomics Database, through Pathway Commons
Gene-to-gene relations here were derived automatically, often by joining two papers through a shared chemical. They need not mean that one gene acts on the other.

KDM3B has its state changed by AQP7 [PMID 11972053, 32406909]; AQP9 [PMID 11972053, 19341753, 32406909]; AS3MT [PMID 28537708, 32406909]; CTSL [PMID 23968587, 32406909]; GSTO1 [PMID 16930657, 32406909]; OGA; PNP [PMID 12928150, 19248796, 32406909]; SLCO1B1 [PMID 16479312, 32406909].
KDM3B is affected by FR900359 [PMID 37730182]; aflatoxin B1 [PMID 27153756]; aristolochic acid A [PMID 33212167]; arsenite(3-) [PMID 32406909]; benzo[a]pyrene [PMID 27901495]; benzo[a]pyrene diol epoxide I [PMID 19150397]; caffeine [PMID 35688186]; dicrotophos [PMID 28302478]; doxorubicin [PMID 29803840]; enzyme inhibitor [PMID 23301498]; ivermectin [PMID 32959892]; menadione [PMID 20044591]; nitric oxide [PMID 23546878]; paracetamol [PMID 21420995, 33387578]; trichostatin A [PMID 28542535]; valproic acid [PMID 25979313, 28001369, 29154799].
KDM3B is in a complex with G3BP1.